Pathway figure: Advances in the regulatory mechanisms of mTOR in necroptosis
Paper: Advances in the regulatory mechanisms of mTOR in necroptosis. Yawen Xie, et al. Front Immunol. 2023;14:1297408. PMC10757967, F2
Candidate Homo sapiens genes, from OCR of the figure and alias matching: TRADD, TRAF2, RIPK1, CYLD, TAB2, OTULIN, TLR3, FADD, CASP8, RIPK3, TLR4, AN, ZBP1, MLKL, KL, FAS

Caption: Molecular mechanisms of necroptosis A wide range of signals act as an inducer of necroptosis. TNFR1 bound with TNFα promotes the recruitment of TRADD to assembly complex I, which comprises TRAF2, RIPK1, cIAP1/2, and LUBAC. cIAP1/2 and LUBAC catalyze the connection of K63- and M1-linked ubiquitin chains to RIPK1, which provides a platform for the recruitment of TAK1, TAB2/3, and the IKK complex consisting of NEMO, IKKα, and IKKβ. The kinases mentioned above can inhibit the activity of RIPK1 through phosphorylation to counteract the shift from complex I to complex II. In addition, MAPK and NF-κB signaling pathways are activated downstream of the kinases mentioned above to induce survival. NF-κB facilitates the synthesis of cFLIP, which inhibits the activity of caspase 8 (CASP8). Upon blocking NF-κB, TRADD assembles with FADD and CASP8 to form complex IIa, which mediates RIPK1-independent apoptosis. In certain cases, including cIAP1/2 or LUBAC inhibition and CYLD-mediated RIPK1 deubiquitination, RIPK1 is dissociated from complex I to form complex IIb with FADD and CASP8, inducing RIPK1-dependent apoptosis. Inactivating CASP8 is a prerequisite for the detachment of RIPK1 from complex IIb. RIPK1 is supposed to undergo conformational changes through autophosphorylation and interact with RIPK3 through the RHIM domain. Phosphorylated RIPK3 is oligomerized to recruit and activate MLKL, leading to the assembly of the necrosome. The activated MLKL oligomer is translocated to the cell membrane, mediating membrane perforation and necroptosis. In addition to TNFα, the connection of FasL to Fas and TRAIL to TRAILR transfers a pro-necroptotic signal. DISC comprises FADD and CASP8 to induce apoptosis. Under cIAP1/2 inhibition, DISC associates with RIPK1 to form complex IIb, which can transfer to the necrosome with CASP8 inhibition. TLR3/4 recruits RHIM-containing TRIF in the intracellular domain after dsRNA and LPS are identified, to directly activate the RIPK3/MLKL pathway and thereby trigger necroptosis. ZBP connected to Z-DNA interacts with RIPK3 through the RHIM domain to stimulate downstream MLKL and induce necroptosis. TNF-α, tumor necrosis factor-α; TNFR1, tumor necrosis factor receptor; TRADD, TNF receptor type 1 associated death domain; TRAF2, TNF receptor associated factor 2; RIPK, receptor-interacting serine-threonine kinase; LUBAC, linear ubiquitin chain assembly complex; cIAP1/2, cellular inhibitors of apoptosis 1/2; TAK1, transforming growth factor-β-activated kinase1; TAB2, TAK1-binding protein2; IKKα/β, IKK complex constituted of IκB kinase α/β; NEMO, NF-κB essential modulator; MAPK, mitogen-activated protein kinase; CYLD, Cylindromatosis; OTULIN, OTU deubiquitinase with linear linkage specificity; cFLIP, cellular FLICE-like inhibitory protein; CASP, caspase; FADD, Fas associated death domain; DISC, death-inducing signaling complex; MLKL, mixed lineage kinase domain-like protein; TLR, toll-like receptor; TRIF, Toll/IL-1 receptor domain-containing adaptor protein inducing interferon-β; dsRNA, double-stranded RNA; LPS, lipopolysaccharide; TRAIL, TNF-related apoptosis-inducing ligand.
